Text mining of the figure suggests these Homo sapiens genes: FADS1, MAPK14, MAPK3, MAPK8, MAPK11, MAPK13, MAPK12, MAPK1, MAPK9, MAPK10, MAK, BCL2, BAX, MYC

Caption: Schematic model of apoptotic melanocyte death mediated by FADS1 downregulation. Downregulation of FADS1 increases reactive oxygen species (ROS) generation, which led to inhibition of the p38/ERK MAPK signaling pathway. Furthermore, Downregulation of FADS1 induces apoptosis and cell cycle arrest in PIG1 cells via inhibition of the p38/ERK MAPK signaling pathway.
Paper: Suppression of FADS1 induces ROS generation, cell cycle arrest, and apoptosis in melanocytes: implications for vitiligo. Luyan Tang, et al. Aging (Albany NY). 2019 Dec 31;11(24):11829-11843. PMC6949104, F9
Pathway figure: Schematic model of apoptotic melanocyte death mediated by FADS1 downregulation
